Pathway figure: Endoplasmic reticulum stress response as a potential therapeutic target in multiple sclerosis
Paper: Endoplasmic reticulum stress response as a potential therapeutic target in multiple sclerosis. Meghann Teague Getts, et al. Therapy. ;5(5):631-640. PMC2847412, F1
Automatic matches of the figure's words to Homo sapiens gene names (unchecked): ATF6, F11, ATF6B, EIF2A, XBP1, ATF4

Caption: This schematic diagram of the ERSR pathway includes how expression levels of several of the genes encoding ERSR proteins are altered during EAE. EAE was induced by priming SJL mice with proteolipid protein (PLP) 139–151 peptide emulsified in Freund’s complete adjuvant. At the peak of disease, lesion and peri-lesion regions of spinal cords from EAE mice, as well as comparable regions from the spinal cords of naïve SJL mice, were collected by laser dissection, and a gene array was performed. The color and direction of the arrows indicate which genes were up- or down-regulated for each region in comparison to the others. Lesions consist of multiple cell types and therefore these data may not give an accurate picture at a cellular level, and it is quite clear that the changes in gene expression within the pathway are heterogeneous. However, a trend for upregulation of genes that are important in activating pro-apoptotic signals such as ATF4 and ATF6 was evident within EAE lesion compared to peri-lesion and naive controls. Many of the genes in the PERK part of the ERSR pathway were downregulated in lesions. Further work at a protein level is required to confirm these data.
